# C1x-C8x:*-*:C1y+N1x-C8y+N5x; C1y-C8y:*-*:C1c+C1x+N1x-C1c+C8x+N5x; N1x-N5x:*-*:C1x+C8y-C8x+C8y; N1x-N5x:*-*:C1y+C8y-C8y+C8y
KEGG reaction class RC00601 (atom-type changes at the reaction centre, the different atoms and the matched atoms)

## Substrate-product pairs
  Tetrahydrobiopterin / Biopterin

## Reactions
  Tetrahydrobiopterin + 2 NADP+ <=> Biopterin + 2 NADPH + 2 H+ (R01812)
